EC 4.2.1.B26: (R)-2-hydroxyglutaryl-CoA dehydratase (BRENDA)
Reaction: (R)-2-hydroxyglutaryl-CoA = (E)-glutaconyl-CoA + H2O
Class: Lyases > Carbon-oxygen lyases > Hydro-lyases
Synonyms: hgdAB